OLFM2 (olfactomedin 2)
Signalling relations curated in SPIKE. Organism: Homo sapiens.

Interacts with: HGS (Y2H) [PMID 16169070]; ROBO2 (IP) [PMID 16169070, 16713569]; RPS6 (IP) [PMID 16169070]; HHIP (Y2H) [PMID 16169070]; EIF1 (Y2H) [PMID 16169070, 17145710]; SRSF5 (IP) [PMID 16169070]; ST13 (IP) [PMID 16169070]; RAB11B (Y2H) [PMID 17145710]; GNB5 (IP) [PMID 16169070]; FANCF (IP) [PMID 16169070]; PKM (IP) [PMID 16169070]; NBAS (Y2H) [PMID 16169070]